Pathway figure: Pridopidine enhances cAMP/PKA and TrkB pathway genes in the YAC128 striatum
Paper: Large-scale transcriptomic analysis reveals that pridopidine reverses aberrant gene expression and activates neuroprotective pathways in the YAC128 HD mouse. Rebecca Kusko, et al. Mol Neurodegener. 2018;13:25. PMC5963017, Fig. 8
Text mining of the figure suggests these Homo sapiens genes: BDNF, RGS21, GPR31, DUSP11, FOS, MSN

Caption: Pridopidine enhances cAMP/PKA and TrkB pathway genes in the YAC128 striatum. Shown is a model of gene regulation after treatment with pridopidine in the YAC128 striatum. Dopamine transmission directs the activation of dopamine D1 and D2 receptors (D1R and D2R, respectively) in medium spiny neurons (MSNs) of the striatum. On the WT postsynaptic density of a D1 synapse, D1Rs activate adenylyl cyclase (AC) in MSNs, whereas muscarinic acetylcholine receptor M4 (M4R) inhibits AC activity. In contrast, D2Rs negatively regulate AC in MSNs, while A2ARs are AC agonists. GPR3 activates AC in both D1R and D2R-expressing MSNs, where RGS2 is a target of cAMP signaling. Activation of AC is upstream of cAMP and PKA, which augments NMDAR activity. Dopamine D1 and D2 receptor genes (Drd1 and Drd2) and A2AR gene (Adora2a) are differentially expressed (DE) and downregulated in the YAC128 striatum, but unchanged after pridopidine treatment (black highlighting). Both Rgs2 and Gpr3 are downregulated in YAC128 striatum (Adj. p-val < 0.05) and upregulated after treatment of pridopidine. NMDARs and TrkB receptors are expressed in both D1R and D2R-expression MSNs. NMDAR and TrkB receptors both indirectly activate the transcription factor (TF) CREB in the nucleus via downstream pathways. In turn, CREB activates gene expression of several targets. Genes Arc, Dusp1, Egr1 and Egr2 are downregulated in the YAC128 striatum, but upregulated after pridopidine treatment (Adj. p-val < 0.05). Fos, Fosb, Fosl2, Egr3, and Egr4 are unperturbed in the striatum of YAC128 mice, but expression of these genes is restored after treatment with pridopidine (Adj. p-val < 0.05). Dopamine pathway genes Nr4a1 and Nr4a3 and TF gene Npas4 are downregulated in YAC128 and upregulated after pridopidine treatment (Adj. p-val < 0.05). NPAS4 regulates Gpr3 gene expression
